Category: Pfeiffer type acrocephalosyndactyly
Organism: Homo sapiens
Source: DisGeNet, disease

Members (2):
1. FGFR1, FGFR2